Left side:
- NADP(+) [NADP(3−)]: CHEBI:58349; formula C21H25N7O17P3, charge -3; SMILES NC(=O)c1ccc[n+]([C@@H]2O[C@H](COP(=O)([O-])OP(=O)([O-])OC[C@H]3O[C@@H](n4cnc5c(N)ncnc54)[C@H](OP(=O)([O-])[O-])[C@@H]3O)[C@@H](O)[C@H]2O)c1
- H2O [water]: CHEBI:15377; formula H2O, charge 0; SMILES O
Right side:
- ADP-D-ribose 2'-phosphate [ADP-D-ribose 2'-phosphate(4−)]: CHEBI:58673; formula C15H20N5O17P3, charge -4; SMILES Nc1ncnc2c1ncn2[C@@H]1O[C@H](COP(=O)([O-])OP(=O)([O-])OC2O[C@H](CO)[C@@H](O)[C@H]2O)[C@@H](O)[C@H]1OP(=O)([O-])[O-]
- nicotinamide: CHEBI:17154; formula C6H6N2O, charge 0; SMILES NC(=O)c1cccnc1
- H(+) [hydron]: CHEBI:15378; formula H, charge 1; SMILES [H+]
Reaction SMILES (left to right): NC(=O)C1=CC=C[N+]([C@@H]2O[C@H](COP(=O)([O-])OP(=O)([O-])OC[C@H]3O[C@@H](N4C=NC5=C4N=CN=C5N)[C@H](OP(=O)([O-])[O-])[C@@H]3O)[C@@H](O)[C@H]2O)=C1.[H]O[H]>>NC1=C2N=CN([C@@H]3O[C@H](COP(=O)([O-])OP(=O)([O-])OC4O[C@H](CO)[C@@H](O)[C@H]4O)[C@@H](O)[C@H]3OP(=O)([O-])[O-])C2=NC=N1.NC(=O)C1=CC=CN=C1.[H+]
Status: approved, chemically balanced.

Enzymes curated in Swiss-Prot (15 proteins, 15 organisms):
- Acinetobacter baumannii (strain 1295743): J512_3302, 2' cyclic ADP-D-ribose synthase AbTIR (A0A009IHW8; physiological direction left-to-right; experimental; PMID:36048923)
- Aquimarina amphilecti: SAMN04487910_4078, 3' cyclic ADP-D-ribose synthase AaTIR (A0A1H7VGH3; physiological direction left-to-right; experimental; PMID:36048923)
- Arabidopsis thaliana (Mouse-ear cress): RBA1, Disease resistance protein RBA1 (F4HT77; physiological direction left-to-right; experimental; PMID:31439793)
- Aspergillus fumigatus (strain ATCC MYA-4609 / CBS 101355 / FGSC A1100 / Af293) (Neosartorya fumigata): nadA, Conidial surface nicotinamide adenine dinucleotide glycohydrolase nadA (Q4WL81; physiological direction left-to-right; experimental; PMID:33712585)
- Brachypodium distachyon (Purple false brome) (Trachynia distachya): BRADI_1g24377v3, Probable 2' cyclic ADP-D-ribose synthase BdTIR (I1GTC2; physiological direction left-to-right; experimental; PMID:31439793)
- Escherichia coli O6:H1 (strain CFT073 / ATCC 700928 / UPEC): TcpC, NAD(+) hydrolase TcpC (A0A0H2V8B5; physiological direction left-to-right; experimental; PMID:29395922)
- Homo sapiens (Human): SARM1, NAD(+) hydrolase SARM1 (Q6SZW1; physiological direction left-to-right; experimental; PMID:29395922)
- Linum usitatissimum (Flax) (Linum humile): L6, Disease resistance protein L6 (Q40253; physiological direction left-to-right; experimental; PMID:31439792)
- Neurospora crassa (strain ATCC 24698 / 74-OR23-1A / CBS 708.71 / DSM 1257 / FGSC 987): NCU07948, Conidial surface nicotinamide adenine dinucleotide glycohydrolase (Q7S936; physiological direction left-to-right; experimental; PMID:14814150, PMID:33712585, PMID:4384627, PMID:6260480, PMID:9193681, PMID:9787786)
- Staphylococcus aureus (strain MSSA476): tirS, NAD(+) hydrolase TirS (P0DTS9; physiological direction left-to-right; experimental; PMID:29395922)
- Vitis rotundifolia (Muscadine grape): RUN1, Disease resistance protein RUN1 (V9M398; physiological direction left-to-right; experimental; PMID:31439792)
- Danio rerio (Zebrafish) (Brachydanio rerio): sarm1, NAD(+) hydrolase SARM1 (F1QWA8; physiological direction left-to-right; by similarity)
- Mus musculus (Mouse): Sarm1, NAD(+) hydrolase SARM1 (Q6PDS3; physiological direction left-to-right; by similarity)
- Rattus norvegicus (Rat): Sarm1, NAD(+) hydrolase SARM1 (D3ZUM2; physiological direction left-to-right; by similarity)
- Sus scrofa (Pig): SARM1, NAD(+) hydrolase SARM1 (I3L5V6; physiological direction left-to-right; by similarity)

Literature: PMID:31439793

These participants make up RHEA:19849: NADP(+) + H2O = ADP-D-ribose 2'-phosphate + nicotinamide + H(+)
Gene Ontology function: GO:0050135 NADP+ nucleosidase activity
Cross-references: KEGG R00119
